Pathway: AMP biosynthesis via salvage pathway
Organism: Methanosarcina barkeri (strain Fusaro / DSM 804)

Class: Purine metabolism

Sub-pathway: AMP from ADP
Step 1 of 1: Adenylate kinase, gene adk (Mbar_A0086), UniProt Q46GB9, EC 2.7.4.3
  AMP + ATP = 2 ADP [RHEA:12973]
  Location: Cytoplasm
  Function: Catalyzes the reversible transfer of the terminal phosphate group between ATP and AMP. Plays an important role in cellular energy homeostasis and in adenine nucleotide metabolism.
  Evidence for the pathway: by sequence model
